G beta gamma/C  (G proteins (beta:gamma) dimer)
Signalling relations curated in SPIKE. Organism: Homo sapiens.

- Complex with members: G-beta proteins, G-gamma proteins
- Downstream: G beta gamma/C  activates (+) RHOA by physical interaction [Vogt 2007, PMID 17300916]
- Downstream: G beta gamma/C  activates (+) RAC1 by physical interaction [Vogt 2007, PMID 17300916]
- Downstream: G beta gamma/C  activates (+) PLCB2 by physical interaction [Han 2011, PMID 21693623]